Ubiquitin-dependent protein assembly at DSBs and their roles in DSB repair pathway choice
Ubiquitylation in DNA double-strand break repair. Mengfan Tang, et al. DNA Repair (Amst). ;103:103129-103129. PMC8207832, F2

Ubiquitin-dependent signaling cascade plays important roles in recruiting DDR fators to sites of DSB. This recruitment relies on K63-linked ubiquitylation of histones and other chromatin-binding proteins through RNF8- and RNF168-dependent pathway. DSBs are first recognized by MRN complex, triggering the recruitment and activation of ATM. ATM phosphorylates H2AX at Ser139 (known as γH2AX), generating a binding site for MDC1. ATM-dependent phosphorylation of L3MBTL2 promotes its interaction with MDC1 and its recruitment to sites of DSB. Subsequently L3MBTL2 is ubiquitylated by RNF8 which recruits RNF168 to sites of DNA damage. RNF168, in turn, monoubiquitylates H2A to amplify the DNA damage signal and promote the engagement of ubiquitin-binding domain (UBD)-containing repair factors for proper DSB signaling and DSB repair. DNA end resection plays a crucial role in dictating DSB repair pathway choice. By recognizing both monoubiquitylated H2A K15 and dimethylated H4K20, 53BP1 is recruited to DSBs to antagonize BRCA1-dependent end resection via ATM phosphorylation-dependent interactions of 53BP1 with its binding partners RIF1 and PTIP. PTIP recruits Artermis which trims DNA end and promote NHEJ. RIF1 recruits REV7, the Shielding complex (SHLD1–SHLD2–SHLD3) and the CST/Pol α-Prim complex to shield DNA end from BRCA1 dependent end resetion, thus promote NHEJ. Conversely, BRCA1 antagonizes NHEJ by impairing RIF1 retention at DSBs in S phase in a CtIP-dependent manner. BRCA1 is recruited by RAP80 which is initially recruited to DSBs through the binding to K63- or K6-linked polyubiquitin chains. HR is initiated with two-step DNA end resection by MRN-CtIP and DNA2-EXO1 in 5’−3’ direction to generate a long 3’ ssDNA overhang which is rapidly coated by replication protein A (RPA). With the help of mediator complex BRCA1-PALB2-BRCA2, RAD51 displaces RPA to form RAD51-ssDNA filaments which perform homology search and strand invasion followed by DNA synthesis at the resected strand. RNF138 is required for stimulating CtIP ubiquitylation and accrual at DSB sites. Multi-site ubiquitylation of RPA by ubiquitin ligases RFWD3 and PRP19 facilitates homologous recombination by as-yet-unknown mechanisms. CRL3KEAP1 can ubiquitylate PALB2 to suppress its interaction with BRCA1 and HR and this ubiquitylation is counteracted by USP11. The E3 ligase UHRF1 can mediate K63-linked polyubiquitination of RIF1 which leads to its dissociation from 53BP1 and DSBs, thereby promoting HR.

Automatic matches of the figure's words to Homo sapiens gene names (unchecked): RIF1, BRCA1, L3MBTL2, MDC1, KEAP1, PALB2, RNF8, ATM, BRCA2, RNF138, EXO1, RFWD3, RAD51, DNA2, USP11, UHRF1
